Ortholog: ribosome-associated heat shock protein Hsp15
KEGG ortholog K04762
Symbol: hslR

Functional classification
KEGG Orthology (KO) > Brite Hierarchies > Protein families: genetic information processing > Chaperones and folding catalysts
Chaperones and folding catalysts > Heat shock proteins > HSP15

Genes in model organisms
Escherichia coli K-12 MG1655: hslR
Pseudomonas aeruginosa PAO1: PA5195

Cross-references
COG: COG1188

References
Korber P et al. Hsp15: a ribosome-associated heat shock protein. EMBO J 19:741-8 (2000) PMID:10675343
